One subsystem of iCstr1197FB23 (BioModels MODEL2304270003), a genome-scale metabolic model of Corynebacterium striatum: 12 reactions and 9 genes.

1. 3,4-Dihydroxy-2-butanone-4-phosphate synthase, EC 4.1.99.12
   D-Ribulose 5-phosphate => 3,4-dihydroxy-2-butanone 4-phosphate + Formate + H+  (default)
   KEGG R07281; MetaNetX MNXR97178

2. Riboflavin synthase, EC 2.5.1.78, 2.5.1.9
   4-(1-D-Ribitylamino)-5-aminouracil + 3,4-dihydroxy-2-butanone 4-phosphate => 6,7-Dimethyl-8-(1-D-ribityl)lumazine + 2 H2O + Phosphate + H+  (default)
   Genes: I6J27_09890
   KEGG R04457; MetaNetX MNXR97501

3. Riboflavin synthase, EC 2.5.1.9
   2 6,7-Dimethyl-8-(1-D-ribityl)lumazine + 2 H+ => 4-(1-D-Ribitylamino)-5-aminouracil + Riboflavin  (default)
   Genes: I6J27_09900
   Rhea 20772, 20773; KEGG R00066; MetaNetX MNXR103430

4. Riboflavin kinase, EC 2.7.1.26
   ATP + Riboflavin + H+ => ADP + FMN C17H19N4O9P  (default)
   Genes: I6J27_08070
   Rhea 14357, 14358; KEGG R00549; MetaNetX MNXR103429

5. Acid phosphatase (FMN), EC 3.1.3.102, 3.1.3.2
   FMN C17H19N4O9P + H2O => Phosphate + Riboflavin + 2 H+  (default)
   Genes: I6J27_06935
   Rhea 35587, 35588; KEGG R00548; MetaNetX MNXR95393

6. FMN adenylyltransferase, EC 2.7.7.2
   ATP + FMN C17H19N4O9P + H+ => Flavin adenine dinucleotide oxidized + Diphosphate  (default)
   Genes: I6J27_08070
   Rhea 17237, 17238; KEGG R00161; MetaNetX MNXR95501

7. FMN reductase, EC 1.5.1.-, 1.5.1.36, 1.5.1.39, 1.5.1.41, 1.5.1.42
   FMN C17H19N4O9P + Nicotinamide adenine dinucleotide - reduced => Reduced FMN + Nicotinamide adenine dinucleotide + H+  (default)
   Genes: I6J27_08860 or I6J27_02605
   Rhea 21620, 21621; KEGG R05705; MetaNetX MNXR99607

8. FMN reductase, EC 1.5.1.-, 1.5.1.38, 1.5.1.39
   FMN C17H19N4O9P + Nicotinamide adenine dinucleotide phosphate - reduced => Reduced FMN + Nicotinamide adenine dinucleotide phosphate + H+  (default)
   Genes: I6J27_02605
   Rhea 21624, 21625; KEGG R05706; MetaNetX MNXR99597

9. GTP cyclohydrolase II (25drapp), EC 3.5.4.25
   GTP + 3 H2O => 2,5-Diamino-6-(ribosylamino)-4-(3H)-pyrimidinone 5'-phosphate + Formate + 2 H+ + Diphosphate  (default)
   Genes: I6J27_09895
   Rhea 23704, 23705; KEGG R00425; MetaNetX MNXR100455

10. Diaminohydroxyphosphoribosylaminopryrimidine deaminase (25drapp), EC 3.5.4.26
   2,5-Diamino-6-(ribosylamino)-4-(3H)-pyrimidinone 5'-phosphate + H2O + H+ => 5-Amino-6-(5'-phosphoribosylamino)uracil + Ammonium  (default)
   Genes: I6J27_08660 or I6J27_09905
   Rhea 21868, 21869; KEGG R03459; MetaNetX MNXR97435

11. 5-amino-6-(5-phosphoribosylamino)uracil reductase, EC 1.1.1.193
   5-Amino-6-(5'-phosphoribosylamino)uracil + H+ + Nicotinamide adenine dinucleotide phosphate - reduced => 5-Amino-6-(5'-phosphoribitylamino)uracil + Nicotinamide adenine dinucleotide phosphate  (default)
   Genes: I6J27_08660 or I6J27_09905
   Rhea 17845, 17846; KEGG R03458; MetaNetX MNXR95898

12. Pyrimidine phosphatase, EC 3.1.3.-, 3.1.3.104
   5-Amino-6-(5'-phosphoribitylamino)uracil + H2O => 4-(1-D-Ribitylamino)-5-aminouracil + Phosphate  (default)
   Rhea 25197, 25198; KEGG R07280; MetaNetX MNXR96145

Subsystem: Riboflavin metabolism